1,4-dihydroxy-2-naphthoate biosynthesis in Flavobacterium johnsoniae (strain ATCC 17061 / DSM 2064 / JCM 8514 / BCRC 14874 / CCUG 350202 / NBRC 14942 / NCIMB 11054 / UW101) (Cytophaga johnsonae)

Class: Quinol/quinone metabolism

Sub-pathway: 1,4-dihydroxy-2-naphthoate from chorismate
Step 2 of 7: 2-succinyl-5-enolpyruvyl-6-hydroxy-3-cyclohexene-1-carboxylate synthase, gene menD (Fjoh_2781), UniProt A5FG67, EC 2.2.1.9
  isochorismate + 2-oxoglutarate + H(+) = 5-enolpyruvoyl-6-hydroxy-2-succinyl-cyclohex-3-ene-1-carboxylate + CO2 [RHEA:25593]
  Cofactors: Mg(2+), Mn(2+), thiamine diphosphate
  Evidence for the pathway: by sequence model
